Text mining of the figure suggests these Homo sapiens genes: IQUB, PLSCR5, GOLGB1, VRK2, FGGY, GADD45A, GSK3B, JMJD1C

Caption: Mutations in the ERK/MAPK signaling pathway and related second messenger systems. The ERK/MAPK signaling pathway and related second messenger systems play a central role in neuronal and synaptic plasticity, affect regulation, and response to chronic stress. Mutations in genes related to these pathways could lead to reduced resilience and increased vulnerability. In a family with bipolar disorder and co-morbid anxiety spectrum disorders, we have identified potentially damaging mutations in genes related to these pathways. The genes encode proteins that are key regulators at several levels, from the cell membrane to the nucleus. IQUB and GOLGB1 are involved in G-protein coupled receptor recycling. FGGY, VRK2, GADD45A, and PLSCR proteins influence signal transduction through the ERK/MAPK messenger cascade. MESDC2 and JMJD1C influence CREB-regulated gene expression in the nucleus. Direct physical interaction has been reported between GADD45A and JMJD1C. These second messenger systems are also the target of lithium and valproic acid, which are commonly used to treat bipolar disorder. Green arrows indicate activating influences and red arrows indicate inhibiting influences.
Paper: Rare Genomic Variants Link Bipolar Disorder with Anxiety Disorders to CREB-Regulated Intracellular Signaling Pathways. Berit Kerner, et al. Front Psychiatry. 2013;4:154. PMC3842585, F2
Pathway figure: Mutations in the ERK/MAPK signaling pathway and related second messenger systems
